HDHD3
Organism: Homo sapiens
Identifier: Q9BSH5
Protein name: Haloacid dehalogenase-like hydrolase domain-containing protein 3

Regulation collected from pathway and interaction resources:
1. Binding partners, no direction known: TRIP13 [HPRD, HuRI, IntAct, SPIKE; PMID 16189514, 19060904, 32296183]

Intercellular roles and location: intracellular